Pathway: Pigment biosynthesis
Organism: Streptomyces coelicolor (strain ATCC BAA-471 / A3(2) / M145)

Class: Pigment biosynthesis

Member: Biflaviolin synthase CYP158A1, gene cyp158a1 (SCO6998), UniProt Q9KZF5, EC 1.14.19.69
  2 flaviolin + 2 reduced [2Fe-2S]-[ferredoxin] + O2 + H(+) = 3,3'-biflaviolin + 2 oxidized [2Fe-2S]-[ferredoxin] + 2 H2O [RHEA:26031] PMID:17614370, PMID:22203090
  2 flaviolin + 2 reduced [2Fe-2S]-[ferredoxin] + O2 + H(+) = 3,8'-biflaviolin + 2 oxidized [2Fe-2S]-[ferredoxin] + 2 H2O [RHEA:26035] PMID:17614370, PMID:22203090
  Cofactors: heme
  Evidence for the pathway: curator inference (PMID:17614370)
Member: Biflaviolin synthase CYP158A2, gene cyp158a2 (SCO1207), UniProt Q9FCA6, EC 1.14.19.69
  2 flaviolin + 2 reduced [2Fe-2S]-[ferredoxin] + O2 + H(+) = 3,3'-biflaviolin + 2 oxidized [2Fe-2S]-[ferredoxin] + 2 H2O [RHEA:26031] PMID:15659395, PMID:16239228, PMID:22203090
  2 flaviolin + 2 reduced [2Fe-2S]-[ferredoxin] + O2 + H(+) = 3,8'-biflaviolin + 2 oxidized [2Fe-2S]-[ferredoxin] + 2 H2O [RHEA:26035] PMID:15659395, PMID:16239228, PMID:22203090
  Cofactors: heme
  Function: Catalyzes oxidative C-C coupling reaction to polymerize flaviolin and form highly conjugated pigments which protect the soil bacterium from deleterious effects of UV irradiation (three isomers of biflaviolin and one triflaviolin).
  Evidence for the pathway: curator inference (PMID:15659395)
